LORICRIN (loricrin)
Signalling relations curated in SPIKE. Organism: Homo sapiens.

- Interacts with: VIM (IP) [PMID 16169070]